MNXR184403: reaction in the MetaNetX namespace

Reaction: UDP-N-acetyl-alpha-D-galactosamine + [(Chol-P-GalNAc)-(Chol-P-GalNAc)-(Rib-ol)-P-Glc-AATGal]n-PP-undecaprenol = UDP + [(Chol-P-GalNAc)-(Chol-P-GalNAc)-(GalNAc-Rib-ol)-P-Glc-AATGal]n-PP-undecaprenol
Not balanced or not checked.
Compounds:
- UDP-N-acetyl-alpha-D-galactosamine (MNXM1100890; chebi:67138), C17H25N3O17P2, charge -2, SMILES CC(=O)N[C@H]1[C@@H](OP(=O)([O-])OP(=O)([O-])OC[C@H]2O[C@@H](N3C=CC(=O)NC3=O)[C@H](O)[C@@H]2O)O[C@H](CO)[C@H](O)[C@@H]1O
- [(Chol-P-GalNAc)-(Chol-P-GalNAc)-(Rib-ol)-P-Glc-AATGal]n-PP-undecaprenol (MNXM164405; metacycM:CPD-19329), C145H259N12O69P8*, charge -2, SMILES [*]O[C@@H]1[C@H](O)[C@@H](NC(C)=O)[C@@H](O[C@H]2[C@@H](O)[C@@H](COP(=O)([O-])OCC[N+](C)(C)C)O[C@@H](OC[C@H](O)[C@H](O)[C@H](O)COP(=O)([O-])OC[C@H]3O[C@@H](O[C@H]4[C@@H]([NH3+])[C@@H](C)O[C@H](O[C@@H]5[C@H](O)[C@@H](NC(C)=O)[C@@H](O[C@H]6[C@@H](O)[C@@H](COP(=O)([O-])OCC[N+](C)(C)C)O[C@@H](OC[C@H](O)[C@H](O)[C@H](O)COP(=O)([O-])OC[C@H]7O[C@@H](O[C@H]8[C@@H]([NH3+])[C@@H](C)O[C@@H](OP(=O)([O-])OP(=O)([O-])OC/C=C(/C)CC/C=C(/C)CC/C=C(/C)CC/C=C(/C)CC/C=C(/C)CC/C=C(/C)CC/C=C(/C)CC/C=C(/C)CC/C=C(\C)CC/C=C(\C)CCC=C(C)C)[C@@H]8NC(C)=O)[C@H](O)[C@@H](O)[C@@H]7O)[C@@H]6NC(C)=O)O[C@@H]5COP(=O)([O-])OCC[N+](C)(C)C)[C@@H]4NC(C)=O)[C@H](O)[C@@H](O)[C@@H]3O)[C@@H]2NC(C)=O)O[C@@H]1COP(=O)([O-])OCC[N+](C)(C)C
- UDP (MNXM1102128; chebi:58223), C9H11N2O12P2, charge -3, SMILES O=C1C=CN([C@@H]2O[C@H](COP(=O)([O-])OP(=O)([O-])[O-])[C@@H](O)[C@H]2O)C(=O)N1
- [(Chol-P-GalNAc)-(Chol-P-GalNAc)-(GalNAc-Rib-ol)-P-Glc-AATGal]n-PP-undecaprenol (MNXM163704; metacycM:CPD-19337), C161H285N14O79P8*, charge -2, SMILES [*]O[C@@H]1[C@H](O)[C@@H](NC(C)=O)[C@@H](O[C@H]2[C@@H](O)[C@@H](COP(=O)([O-])OCC[N+](C)(C)C)O[C@@H](OC[C@H](O)[C@H](O)[C@@H](COP(=O)([O-])OC[C@H]3O[C@@H](O[C@H]4[C@@H]([NH3+])[C@@H](C)O[C@H](O[C@@H]5[C@H](O)[C@@H](NC(C)=O)[C@@H](O[C@H]6[C@@H](O)[C@@H](COP(=O)([O-])OCC[N+](C)(C)C)O[C@@H](OC[C@H](O)[C@H](O)[C@@H](COP(=O)([O-])OC[C@H]7O[C@@H](O[C@H]8[C@@H]([NH3+])[C@@H](C)O[C@@H](OP(=O)([O-])OP(=O)([O-])OC/C=C(/C)CC/C=C(/C)CC/C=C(/C)CC/C=C(/C)CC/C=C(/C)CC/C=C(/C)CC/C=C(/C)CC/C=C(/C)CC/C=C(\C)CC/C=C(\C)CCC=C(C)C)[C@@H]8NC(C)=O)[C@H](O)[C@@H](O)[C@@H]7O)O[C@H]7O[C@H](CO)[C@H](O)[C@H](O)[C@H]7NC(C)=O)[C@@H]6NC(C)=O)O[C@@H]5COP(=O)([O-])OCC[N+](C)(C)C)[C@@H]4NC(C)=O)[C@H](O)[C@@H](O)[C@@H]3O)O[C@H]3O[C@H](CO)[C@H](O)[C@H](O)[C@H]3NC(C)=O)[C@@H]2NC(C)=O)O[C@@H]1COP(=O)([O-])OCC[N+](C)(C)C

The same reaction in each source database:
- ModelSEED rxn42071: UDP-GalNAc + CPD-19329 = UDP + H+ + CPD-19337
